Curated chemical-gene interactions, Comparative Toxicogenomics Database
Organism: Rattus norvegicus

The compound results in increased secretion of protein modified form:
- Pomc (PMID 19690231)

Compound: 6-deisopropylatrazine (MeSH C027880)
